hsa-miR-409-5p
Homo sapiens, DIANA-TarBase

Experimentally supported targets (34):
BCL6, WDR59, SF3B1, RAD50, SEMA6D, ELL2, SIPA1L2, VLDLR, ELP1, MACF1, MARK3, QDPR, MGAT5, CAND1, DSP, PLEC, ZBTB10, RAB3B, MRFAP1L1, IARS1, ADAMTS1, PEDS1-UBE2V1, RBM15, MTDH, NPTN,
NEDD4, RHOB, SPTAN1, ODF2L, DTL, ABHD17C, VEGFA, SMC1A, RESF1
